Pathway figure: Mechanistic illustration of SCFA-mediated neuroprotection via astrocytic EAAT2 in Parkinson’s disease
Paper: Short-Chain Fatty Acids Enhance EAAT2-Mediated Glutamate Clearance and Alleviate Oxidative Stress in an MPTP Mouse Model of Parkinson’s Disease. Weiqi Li, et al. Antioxidants (Basel). 2025 Dec;14(12). PMC12729909, F8

Caption: Mechanistic illustration of SCFA-mediated neuroprotection via astrocytic EAAT2 in Parkinson’s disease. Dietary fiber is metabolized by the intestinal microbiota to produce short-chain fatty acids (SCFAs), which act on astrocytes to upregulate EAAT2 expression. Enhanced EAAT2 function accelerates glutamate (Glu) clearance, reducing extracellular Glu-induced reactive oxygen species (ROS) accumulation. This decrease in oxidative stress activates the Nrf2-mediated antioxidant pathway, ultimately contributing to the protection of dopaminergic neurons against MPTP-induced neurotoxicity. Created in BioRender. https://BioRender.com/nqqr282 (accessed on 2 November 2025)
